Organism: Sulfurihydrogenibium sp. (strain YO3AOP1)

Sub-pathway: L-leucine from 3-methyl-2-oxobutanoate
Step 2 of 4: 3-isopropylmalate dehydratase large subunit, gene leuC (SYO3AOP1_0476), UniProt B2V844, EC 4.2.1.33
  (2R,3S)-3-isopropylmalate = (2S)-2-isopropylmalate [RHEA:32287]
  Cofactors: [4Fe-4S] cluster
  Evidence for the pathway: by sequence model

Pathway: L-leucine biosynthesis (amino-acid biosynthesis) in Sulfurihydrogenibium sp. (strain YO3AOP1).
